Relations of Homo sapiens ATRX in Comparative Toxicogenomics Database, through Pathway Commons
This database curates links between chemicals and genes. Its gene-to-gene pairs are inferred by rule, often only because both genes are linked to the same chemical, so the cited papers may not show a direct effect.

ATRX has its expression controlled by NOG [PMID 27188386]; TP53 [PMID 36634904].
ATRX is affected by 17beta-estradiol [PMID 36581016]; Aflatoxin B2 alpha [PMID 30157460]; Enterolactone [PMID 19167446]; FR900359 [PMID 37730182]; Nicotine [PMID 16949557]; Resveratrol [PMID 23557933, 25888808, 25905778, 33775663]; Selenium [PMID 19244175]; Vitamin E [PMID 19244175]; acrolein [PMID 32699268]; aflatoxin B1 [PMID 30157460]; all-trans-retinoic acid [PMID 15498508, 23724009]; alpha-pinene [PMID 32699268]; antimycin A [PMID 33512557]; aristolochic acid A [PMID 33212167]; benzo[a]pyrene [PMID 27901495, 30157460]; benzo[a]pyrene diol epoxide I [PMID 20018196]; bisphenol A [PMID 26794494, 29275510, 31601247]; butanal [PMID 26079696]; caffeine [PMID 35688186]; clorgyline [PMID 19691856]; copper(II) oxide [PMID 22077320]; coumarin [PMID 35688186]; cyclosporin A [PMID 19770486, 25562108, 27989131]; diazinon [PMID 22964155]; dorsomorphin [PMID 27188386].
ATRX is affected by doxorubicin [PMID 27181935, 29803840, 36634904]; ethanol [PMID 21955143, 28986285]; fonofos [PMID 22847954]; fulvestrant [PMID 31601247]; geldanamycin [PMID 26705709]; hydrogen peroxide [PMID 18951874]; irinotecan [PMID 18927307]; ivermectin [PMID 32959892]; methylparaben [PMID 31745603]; ozone [PMID 32699268]; paracetamol [PMID 21420995]; parathion [PMID 22847954]; perfluorooctane-1-sulfonic acid [PMID 27153767]; polychlorobiphenyl [PMID 21334430]; potassium chromate [PMID 22714537]; ribonucleotide; rifampicin [PMID 24552687]; rotenone [PMID 33512557]; sodium arsenite [PMID 33939924]; succimer [PMID 26378955]; sunitinib [PMID 31533062]; tamibarotene [PMID 15498508]; terbufos [PMID 22847954]; testosterone enanthate [PMID 17440010]; theophylline [PMID 18951874].
ATRX is affected by thimerosal [PMID 27188386]; torcetrapib [PMID 23228038]; trichostatin A [PMID 24935251, 26272509, 27188386]; valproic acid [PMID 21427059, 23179753, 27188386, 28001369, 29154799]; volatile organic compound [PMID 32699268]; vorinostat [PMID 27188386]; zoledronic acid [PMID 20977926].
ATRX is in a complex with CAPRIN1.